UMP biosynthesis via de novo pathway in Caldivirga maquilingensis (strain ATCC 700844 / DSM 13496 / JCM 10307 / IC-167)

Class: Pyrimidine metabolism

Sub-pathway: (S)-dihydroorotate from bicarbonate
Step 2 of 3: Aspartate carbamoyltransferase catalytic subunit, gene pyrB (Cmaq_1681), UniProt A8MAC7, EC 2.1.3.2
  carbamoyl phosphate + L-aspartate = N-carbamoyl-L-aspartate + phosphate + H(+) [RHEA:20013]
  Evidence for the pathway: by sequence model
